MNXR160892: Phospholipase A2 (18:2(9Z,12Z)/18:1(9Z)) (phosphatidylcholine)

Reaction: 1-18:2(9Z,12Z)-2-lysophosphatidylcholine (MNXM1091653) + (9Z)-octadecenoate (MNXM1364393) = Phosphatidylcholine(18:2(9Z,12Z)/18:1(9Z)) (MNXM1093782) + H2O (WATER)
Not balanced or not checked.
Compounds:
- 1-18:2(9Z,12Z)-2-lysophosphatidylcholine (MNXM1091653; biggM:1agpc182)
- (9Z)-octadecenoate (MNXM1364393; chebi:30823), C18H33O2, charge -1, SMILES CCCCCCCC/C=C\CCCCCCCC(=O)[O-]
- Phosphatidylcholine(18:2(9Z,12Z)/18:1(9Z)) (MNXM1093782; biggM:pc182n61819Z)
- H2O (WATER; mnx:WATER), H2O, charge 0, SMILES [H]O[H]

The same reaction in each source database:
- BiGG PLA2PC_LNA_OLE_c (Phospholipase A2 (18:2(9Z,12Z)/18:1(9Z)) (phosphatidylcholine)): H+ + Octadecenoate (n-C18:1) + 1-18:2(9Z,12Z)-2-lysophosphatidylcholine = H2O H2O + Phosphatidylcholine(18:2(9Z,12Z)/18:1(9Z))
